# L21_leader regulon

Organism: Clostridium tetani E88
Source: RegPrecise 3
Regulator type: RNA regulatory element
Size: 3 genes in 1 operons
Method: comparative genomics reconstruction; positions are relative to the first gene's start codon

Regulated operons:
- rplU-ysxB-rpmA. Element: ATGGCATTTGTAAGC... at -87 (score 35.1). Genes: rplU (CTC02060): LSU ribosomal protein L21p; ysxB (CTC02059): FIG139598: Potential ribosomal protein; rpmA (CTC02058): LSU ribosomal protein L27p.

Biological process: Ribosome biogenesis
Regulator family: RF00559
Regulog: L21_leader - Clostridiaceae
